hsa-miR-203b-5p
Homo sapiens, miRTarBase

Content: experimentally tested microRNA to target interactions; genes are those of the organism named

Weak evidence from HITS-CLIP, PMID 19536157 (2):
KIF6, ZDHHC21

Weak evidence from HITS-CLIP, PMID 23313552 (1):
- DST (dystonin)

Weak evidence from HITS-CLIP, PMID 23824327 (2):
PPIE ELK1

Weak evidence from HITS-CLIP, PMID 27418678 (1):
- HOXD12 (homeobox D12)

Weak evidence from HITS-CLIP, PMID 28735896 (1):
RASSF4

Weak evidence from PAR-CLIP, PMID 20371350 (1):
- SLC25A44 (solute carrier family 25 member 44)

Weak evidence from PAR-CLIP, PMID 21572407 (5):
- YOD1 (YOD1 deubiquitinase)
- ZCCHC2 (zinc finger CCHC-type containing 2)
- VEZF1 (vascular endothelial zinc finger 1)
- TM7SF3 (transmembrane 7 superfamily member 3)
- TSPAN12 (tetraspanin 12)

Weak evidence from PAR-CLIP, PMID 22012620 (6):
- CAPN1 (calpain 1)
- CNKSR2 (connector enhancer of kinase suppressor of Ras 2)
- MED13 (mediator complex subunit 13)
- PLEKHA8 (pleckstrin homology domain containing A8)
- RNF149 (ring finger protein 149)
- TIPARP (TCDD inducible poly(ADP-ribose) polymerase)

Weak evidence from PAR-CLIP, PMID 23446348 (4):
- TMED4 (transmembrane p24 trafficking protein 4)
- NDUFA12 (NADH:ubiquinone oxidoreductase subunit A12)
- SEPTIN2 (septin 2)
- NLGN4X (neuroligin 4 X-linked)

Weak evidence from PAR-CLIP, PMID 23592263 (10):
CEBPD, SH3TC2, EFHD2, H4C14, AIDA, RPUSD2, RAB30, SPTY2D1, BCL2L11, H4C15

Weak evidence from PAR-CLIP, PMID 24398324 (2):
- LYRM2 (LYR motif containing 2)
- ZC3H11A (zinc finger CCCH-type containing 11A)

Weak evidence from PAR-CLIP, PMID 26701625 (2):
- SIRPA (signal regulatory protein alpha)
- SCD (stearoyl-CoA desaturase)

Weak evidence from PAR-CLIP, PMID 27292025 (2):
- PRXL2B (peroxiredoxin like 2B)
- UTRN (utrophin)
